Protein complexes predicted from mass spectrometry experiments, hu.MAP 3.0, confidence level 3 of 6 (1 is the highest)
Organism: Homo sapiens
Each line gives the genes, then the name.

U2AF2, SCAF11 -> Complex 08360.1
PLD2, MYO9B -> Complex 08361.1
PITPNM1, ZFPL1, OSBP, SLC22A15, OSBP2, PITPNM3, OSBPL6, OSBPL3, VAPA -> Complex 08362.1
GTF2E1, FCGRT, B2M -> Complex 08363.1
SLC25A41, MVB12B -> Complex 08364.1
SAP18, EPB41L2, NKTR, PRP4K, RNPS1, RSBN1L, VANGL1, SNIP1, SETD2, CWC22, GPATCH8, ACIN1 -> Complex 08365.1
ARL4A, ARL4D -> Complex 08366.1
CLIC3, DCBLD1, PCDH18, PCDH12 -> Complex 08367.1
VASP, ZYX, ENAH, WBP2, EVL -> Complex 08368.1
CYP26A1, POPDC1, KCNS3, KCNQ5, TAOK2 -> Complex 08369.1
GYPB, SPN, BZW1, CIP2A, IPO9, EIF2B3, EIF2B4 -> Complex 08370.1
ADD1, SPECC1 -> Complex 08371.1
GBP2, GBP3 -> Complex 08372.1
RPS27, EEFSEC -> Complex 08373.1
PCDH17, SGCE, CA12, PRTG, CDC50B, TMEM143, CDHR1, JAM3, PODXL2 -> Complex 08374.1
EIF4E2, GIGYF1, EIF4ENIF1 -> Complex 08375.1
LGALS9, ABCC4, ATP2B4, CLCN3, LUM, LGALS9C, SLC44A2, SLC15A4, SLC12A7, SLC30A1 -> Complex 08376.1
GMNN, CCNE2, CDK1, CCNB1, CCNE1, CDK2, CDKN1B, CDKN1C, CDK3, CDK5R1, E2F5, E2F4, MIDEAS -> Complex 08377.1
CRYBA4, EML5, EXPH5 -> Complex 08378.1
IL17RC, RNF167 -> Complex 08379.1
RTN3, HSD17B2, REEP5, SCAMP4, FAM241B, MIMS2, TMEM208, GDE1, PILRB -> Complex 08380.1
TLDC2, ATP6V1G1, RAPGEF3, ATP6V1B1, ATP6V1B2, ATP6V1C1, ATP6V1E1, ATP6V1A, ATP6V0D1, ATP6V1F, ATP6V1C2, NCOA7, ATP6V0A1, ATP6V1E2, ATP6V1G3, ROGDI, TBC1D24, DMXL1, WDR7, ATP6V1D -> Complex 08381.1
PLRG1, BCAS2, C1orf52, LINS1, CCDC12, PRCC, PPWD1, CDC5L, YJU2, CWC15, ISY1, PRPF19 -> Complex 08382.1
CHRNB1, WLS -> Complex 08383.1
LYPLA1, TRIM11, DMRTB1 -> Complex 08384.1
PSMD9, TRAF5, CCDC40 -> Complex 08385.1
MT-CO2, IPO11 -> Complex 08386.1
RGPD3, SAMD3 -> Complex 08387.1
CYS1, DPP9, ANKRD10 -> Complex 08388.1
UNG, CAMK2B, CAMK2G, CAMK2D, CAMK2A -> Complex 08389.1
ABCA7, ALKBH4, ORC3 -> Complex 08390.1
VNN2, FZD3 -> Complex 08391.1
SCGB1D1, MUCL1 -> Complex 08392.1
B4GALT3, ATP5PD, MT-ATP6, ATP5MC1, ATP5PF, ATP5PB, NTSR1, ATP5F1C, KDSR, YIF1B, ITPRIPL1, CERS6, RETREG3, SLC35F2, CERS2, TMEM120A, XYLT2, POMK, SLC6A5 -> Complex 08393.1
PUSL1, DPH1 -> Complex 08394.1
MATN2, P2RX6, CP, F2, HP, HPR, PLG, CFB, SERPINA1, SERPINA3, AGT, A2M, C3, C5, KNG1, APOA1, APOA2, APOC3, FGA, FGB, FGG, APCS, ORM1, AHSG, ALB, TF, HPX, C4BPA, A1BG, APOA4, P0C0L4, P0C0L5, SAA2, ORM2, ITIH2, ITIH1, GPX3, SAA4, MAPK6, UBE2U, CIRSR, GDPD1, PHF11 -> Complex 08395.1
MROH6, TRIM32, MTMR1, PLEKHG7, LENG9, ARHGAP35 -> Complex 08396.1
PCDHGA9, PCDHGA6, PCDHGA4, PCDHGA3 -> Complex 08397.1
CRTAP, P3H1, VPS37D, P3H2, TOR4A -> Complex 08398.1
CDC45, MCM3, MCM5, GINS1, GINS4, GINS3, TIPIN, CLSPN, TIMELESS, GINS2 -> Complex 08399.1
